Organism: Ralstonia nicotianae (strain ATCC BAA-1114 / GMI1000) (Ralstonia solanacearum)

Sub-pathway: L-glutamate 5-semialdehyde from L-glutamate
Step 1 of 2: Glutamate 5-kinase, gene proB (RSc2819), UniProt Q8XVL1, EC 2.7.2.11
  L-glutamate + ATP = L-glutamyl 5-phosphate + ADP [RHEA:14877]
  Location: Cytoplasm
  Evidence for the pathway: by sequence model
Step 2 of 2: Gamma-glutamyl phosphate reductase, gene proA (RSc2741), UniProt Q8XVT6, EC 1.2.1.41
  L-glutamate 5-semialdehyde + phosphate + NADP(+) = L-glutamyl 5-phosphate + NADPH + H(+) [RHEA:19541]
  Location: Cytoplasm
  Evidence for the pathway: by sequence model

Pathway: L-proline biosynthesis (amino-acid biosynthesis) in Ralstonia nicotianae (strain ATCC BAA-1114 / GMI1000) (Ralstonia solanacearum).
